Regulatory module: Module M56.55: lysine biosynthetic process via diaminopimelate
Species: Escherichia coli str. K-12 substr. MG1655
Database: Abasy Atlas
Enriched processes: lysine biosynthetic process via diaminopimelate (GO:0009089, q = 3.2e-02); positive regulation of gene expression (GO:0010628, q = 1.5e-02)
Method: natural decomposition of the regulatory network into locally independent modules

Genes:
- lysR: LysR DNA-binding transcriptional dual regulator
